Candidate Homo sapiens genes, from OCR of the figure and alias matching: HADH, TRH, FGA

Caption: A series of functions (e.g. muscle contraction, cell cycle regulation, CNS funtion, cholesterol biosynthesis and metabolism) pertubated through TR/RXR (A) and LXR/RXR (B) pathways predicted by IPA.
Paper: Novel transcriptome assembly and comparative toxicity pathway analysis in mahi-mahi (Coryphaena hippurus) embryos and larvae exposed to Deepwater Horizon oil. Elvis Genbo Xu, et al. Sci Rep. 2017;7:44546. PMC5353654, Figure 7
Pathway figure: Series of functions (e.g
